EC 1.1.1.426: UDP-N-acetyl-alpha-D-quinovosamine dehydrogenase

Class: Oxidoreductases (EC 1.-.-.-) > Acting on the CH-OH group of donors (EC 1.1.-.-) > With NAD(+) or NADP(+) as acceptor (EC 1.1.1.-)
Reaction catalysed:
- UDP-N-acetyl-alpha-D-quinovosamine + NADP(+) = UDP-2-acetamido-2,6-dideoxy-alpha-D-xylo-hex-4-ulose + NADPH + H(+)
- UDP-N-acetyl-alpha-D-quinovosamine + NAD(+) = UDP-2-acetamido-2,6-dideoxy-alpha-D-xylo-hex-4-ulose + NADH + H(+)
Rhea reactions: UDP-N-acetyl-alpha-D-quinovosamine + NADP(+) = UDP-2-acetamido-2,6-dideoxy-alpha-D-xylo-hex-4-ulose + NADPH + H(+) (RHEA:68552); UDP-N-acetyl-alpha-D-quinovosamine + NAD(+) = UDP-2-acetamido-2,6-dideoxy-alpha-D-xylo-hex-4-ulose + NADH + H(+) (RHEA:68556)
Comments:
- The enzyme participates in the biosynthesis of N-acetyl-alpha-D-quinovosamine, a 6-deoxy sugar that is present in the O antigens of many Gram-negative bacteria, including Pseudomonas aeruginosa serotypes O6 and O10, Rhizobium etli, and Brucella abortus.
Pathways recorded on its proteins:
- Bacterial outer membrane biogenesis; LPS O-antigen biosynthesis (2)

Swiss-Prot proteins (2 in 2 organisms):
- Pseudomonas aeruginosa: wbpV (Q9RHC9)
- Rhizobium etli: wreQ (Q6TP29)
